Relations of Homo sapiens deoxyhypusine in Recon X, through Pathway Commons
The pairs below are inferred automatically from reactions and complexes. Any citations are for those, not for the pair itself.

deoxyhypusine is produced from L-lysinium(1+) [PMID 9188485]; spermidine(3+) [PMID 9188485].
deoxyhypusine is used to produce L-lysinium(1+) [PMID 9188485]; spermidine(3+) [PMID 9188485].
deoxyhypusine reacts with trimethylenediaminium [PMID 9188485].